DNAJC8 (Homo sapiens): relations recorded in Comparative Toxicogenomics Database
Gene-to-gene relations here were derived automatically, often by joining two papers through a shared chemical. They need not mean that one gene acts on the other.

DNAJC8 has its expression controlled by PPARA [PMID 19710929].
DNAJC8 is affected by Resveratrol [PMID 23557933]; carbamazepine [PMID 24752500]; chloropicrin [PMID 26352163]; cisplatin [PMID 27392435]; diclofenac [PMID 24752500]; diethylstilbestrol [PMID 36621641]; hydralazine [PMID 17183730]; ivermectin [PMID 32959892]; ozone [PMID 35430440]; pirinixic acid [PMID 19710929]; ribonucleotide; valproic acid [PMID 17183730, 23179753].